# thyroid hormone receptor interactor 10
KEGG ortholog K07196
Symbol: TRIP10, CIP4

Pathways:
  Insulin signaling pathway (map04910)

Functional classification:
  KEGG Orthology (KO) > Brite Hierarchies > Protein families: genetic information processing > Membrane trafficking
  Membrane trafficking > Endocytosis > Bin/Amphiphysin/Rvs (BAR) family proteins > F-BAR proteins

Genes in model organisms:
  Homo sapiens (human): TRIP10
  Mus musculus (house mouse): Trip10
  Rattus norvegicus (rat): Trip10
  Danio rerio (zebrafish): trip10a

References:
  Linder S et al. Microtubule-dependent formation of podosomal adhesion structures in primary human macrophages. J Cell Sci 113 Pt 23:4165-76 (2000)
  Chang L et al. The TC10-interacting protein CIP4/2 is required for insulin-stimulated Glut4 translocation in 3T3L1 adipocytes. Proc Natl Acad Sci U S A 99:12835-40 (2002) doi:10.1073/pnas.202495599
